Pathway: phosphatidylethanolamine biosynthesis
Organism: Neisseria meningitidis serogroup A / serotype 4A (strain DSM 15465 / Z2491)

Class: Phospholipid metabolism

Sub-pathway: phosphatidylethanolamine from CDP-diacylglycerol
Step 2 of 2: Phosphatidylserine decarboxylase proenzyme, gene psd (NMA1160), UniProt Q9JUS3, EC 4.1.1.65
  a 1,2-diacyl-sn-glycero-3-phospho-L-serine + H(+) = a 1,2-diacyl-sn-glycero-3-phosphoethanolamine + CO2 [RHEA:20828]
  Cofactors: pyruvate
  Location: Cell membrane; Peripheral membrane protein
  Function: Catalyzes the formation of phosphatidylethanolamine (PtdEtn) from phosphatidylserine (PtdSer).
  Evidence for the pathway: by sequence model
